Transaldolase (gene TALDO1, UniProt Q93092, HMDBP12994)

Organism: Mus musculus
EC: 2.2.1.2
Specific function: Transaldolase is important for the balance of metabolites in the pentose-phosphate pathway.
Domains: Transaldolase (PF00923)

Reactions:
reaction R01827 (experimental data)

Pathways:
Biosynthesis of amino acids (map01230); Carbon metabolism (map01200); Pentose phosphate pathway (map00030)

Associated metabolites:
D-Erythrose

Gene Ontology:
Biological process: pentose-phosphate shunt; carbohydrate metabolic process; fructose 6-phosphate metabolic process; pentose-phosphate shunt, non-oxidative branch; glyceraldehyde-3-phosphate metabolic process
Cellular component: cytosol; intracellular membrane-bounded organelle
Molecular function: monosaccharide binding; carbohydrate binding; sedoheptulose-7-phosphate:D-glyceraldehyde-3-phosphate glyceronetransferase activity

References:
PMID 15489334, PMID 9524206, PMID 21183079, PMID 23806337